One subsystem of Haiman2020 - Full Kinase Regulatory Model of Erythrocyte Glycolysis (BioModels MODEL2012150001), a genome-scale metabolic model of an unnamed organism: 1 reaction.

1. pfk_R0-pfk_T0 transition
   PFK (pfk_R0_c) ⇌ PFK (pfk_T0_c)  (cytosol)

Subsystem: PFK rt transition